Tetrahydrofolate interconversion in Thermosipho melanesiensis (strain DSM 12029 / CIP 104789 / BI429)

Class: One-carbon metabolism

Member: Formate--tetrahydrofolate ligase, gene fhs (Tmel_0304), UniProt A6LJS5, EC 6.3.4.3
  (6S)-5,6,7,8-tetrahydrofolate + formate + ATP = (6R)-10-formyltetrahydrofolate + ADP + phosphate [RHEA:20221]
  Evidence for the pathway: by sequence model
Member: Bifunctional protein FolD, gene folD (Tmel_1907), UniProt A6LP88, EC 1.5.1.5, 3.5.4.9
  (6R)-5,10-methylene-5,6,7,8-tetrahydrofolate + NADP(+) = (6R)-5,10-methenyltetrahydrofolate + NADPH [RHEA:22812]
  (6R)-5,10-methenyltetrahydrofolate + H2O = (6R)-10-formyltetrahydrofolate + H(+) [RHEA:23700]
  Function: Catalyzes the oxidation of 5,10-methylenetetrahydrofolate to 5,10-methenyltetrahydrofolate and then the hydrolysis of 5,10-methenyltetrahydrofolate to 10-formyltetrahydrofolate.
  Evidence for the pathway: by sequence model
Member: Serine hydroxymethyltransferase, gene glyA (Tmel_0686), UniProt A6LKU9, EC 2.1.2.1
  (6R)-5,10-methylene-5,6,7,8-tetrahydrofolate + glycine + H2O = (6S)-5,6,7,8-tetrahydrofolate + L-serine [RHEA:15481]
  Cofactors: pyridoxal 5'-phosphate
  Location: Cytoplasm
  Function: Catalyzes the reversible interconversion of serine and glycine with tetrahydrofolate (THF) serving as the one-carbon carrier. This reaction serves as the major source of one-carbon groups required for the biosynthesis of purines, thymidylate, methionine, and other important biomolecules. Also exhibits THF-independent aldolase activity toward beta-hydroxyamino acids, producing glycine and aldehydes, via a retro-aldol mechanism.
  Evidence for the pathway: by sequence model
